RHEA:68860: 7-oxo-25-hydroxycholesterol + NADPH + H(+) = 7beta-25-dihydroxycholesterol + NADP(+)

Left side:
- 7-oxo-25-hydroxycholesterol [7-keto-25-hydroxycholesterol]: CHEBI:180497; formula C27H44O3, charge 0; SMILES C[C@H](CCCC(C)(C)O)[C@H]1CC[C@H]2[C@@H]3C(=O)C=C4C[C@@H](O)CC[C@]4(C)[C@H]3CC[C@]12C
- NADPH [NADPH(4−)]: CHEBI:57783; formula C21H26N7O17P3, charge -4; SMILES NC(=O)C1=CN([C@@H]2O[C@H](COP(=O)([O-])OP(=O)([O-])OC[C@H]3O[C@@H](n4cnc5c(N)ncnc54)[C@H](OP(=O)([O-])[O-])[C@@H]3O)[C@@H](O)[C@H]2O)C=CC1
- H(+) [hydron]: CHEBI:15378; formula H, charge 1; SMILES [H+]
Right side:
- 7beta-25-dihydroxycholesterol [7β,25-dihydroxycholesterol]: CHEBI:180498; formula C27H46O3, charge 0; SMILES C[C@H](CCCC(C)(C)O)[C@H]1CC[C@H]2[C@@H]3[C@@H](O)C=C4C[C@@H](O)CC[C@]4(C)[C@H]3CC[C@]12C
- NADP(+) [NADP(3−)]: CHEBI:58349; formula C21H25N7O17P3, charge -3; SMILES NC(=O)c1ccc[n+]([C@@H]2O[C@H](COP(=O)([O-])OP(=O)([O-])OC[C@H]3O[C@@H](n4cnc5c(N)ncnc54)[C@H](OP(=O)([O-])[O-])[C@@H]3O)[C@@H](O)[C@H]2O)c1
Reaction SMILES (left to right): [H][C@]12CC[C@@]3(C)[C@@]([H])(CC[C@]3([H])[C@H](C)CCCC(C)(C)O)[C@]1([H])C(=O)/C=C1/C[C@@H](O)CC[C@@]12C.NC(=O)C1=CN([C@@H]2O[C@H](COP(=O)([O-])OP(=O)([O-])OC[C@H]3O[C@@H](N4C=NC5=C4N=CN=C5N)[C@H](OP(=O)([O-])[O-])[C@@H]3O)[C@@H](O)[C@H]2O)C=CC1.[H+]>>[H][C@]12CC[C@@]3(C)[C@@]([H])(CC[C@]3([H])[C@H](C)CCCC(C)(C)O)[C@]1([H])[C@@H](O)/C=C1/C[C@@H](O)CC[C@@]12C.NC(=O)C1=CC=C[N+]([C@@H]2O[C@H](COP(=O)([O-])OP(=O)([O-])OC[C@H]3O[C@@H](N4C=NC5=C4N=CN=C5N)[C@H](OP(=O)([O-])[O-])[C@@H]3O)[C@@H](O)[C@H]2O)=C1
Status: approved, chemically balanced.
Gene Ontology function: GO:0047022 7-beta-hydroxysteroid dehydrogenase (NADP+) activity
Specific form of: a 7beta-hydroxysteroid + NADP(+) = a 7-oxosteroid + NADPH + H(+) (RHEA:20233)

Literature: PMID:30902677
